Biosynthesis of A-201A in Saccharothrix mutabilis subsp. capreolus

Organism: Saccharothrix mutabilis subsp. capreolus (NCBI taxon 66854)
Biosynthetic class: other
Locus: X84374.3
Annotation: completeness unknown, quality questionable.

Compounds
- A-201A: C37H50N6O14, 802.3385 Da; SMILES C[C@@H]1[C@H]([C@@H]([C@@H]([C@H](O1)OC/C(=C/2\[C@H]([C@@H]([C@@H](O2)OC3=CC=C(C=C3)/C=C(\C)/C(=O)N[C@@H]4[C@H](O[C@H]([C@@H]4O)N5C=NC6=C5N=CN=C6N(C)C)CO)O)O)/OC)O)OC)OC; database ids pubchem:76900419

Genes, in cluster order
- dsgB (CAD27651.1; 108 aa, - strand): putative thioredoxin
- dsgA (CAD27650.1; 294 aa, - strand): dsgA protein
- ard1 (CAA59109.1; 558 aa, - strand): Ard1 protein. predicted role: transport
- ataP3 (CAD27649.1; 268 aa, - strand): AtaP3 protein. predicted role: biosynthetic, additional
- ataP5 (CAD27648.1; 228 aa, - strand): AtaP5 protein. predicted role: biosynthetic, additional; domains PCMT
- ataP4 (CAD27647.1; 427 aa, - strand): AtaP4 protein. predicted role: biosynthetic, additional; domains DegT_DnrJ_EryC1
- ataP10 (CAD27646.1; 361 aa, - strand): AtaP10 protein. predicted role: biosynthetic; domains pur10
- ataP7 (CAD27645.1; 172 aa, - strand): AtaP7 protein
- ata12 (CAD27644.1; 340 aa, - strand): Ata12 protein. predicted role: biosynthetic, additional; domains RmlD_sub_bind
- ataPKS1 (CAD27643.1; 436 aa, + strand): AtaPKS1 protein. predicted role: biosynthetic, additional; domain order PKS_AT
- ata13 (CAD62186.1; 374 aa, - strand): Ata13 protein. predicted role: biosynthetic, additional; domains Glycos_transf_1
- ata14 (CAD62187.1; 334 aa, - strand): Ata14 protein
- ata15 (CAD62188.1; 456 aa, - strand): Ata15 protein
- ata16 (CAD62189.1; 392 aa, - strand): Ata16 protein
- ata17 (CAD62190.1; 384 aa, - strand): Ata17 protein. predicted role: biosynthetic, additional; domain order NAD_binding_4
- ataPKS2 (CAD62191.1; 108 aa, + strand): AtaPKS2 protein. predicted role: biosynthetic, additional; domain order PKS_PP
- ataPKS3 (CAD62192.1; 388 aa, + strand): AtaPKS3 protein. predicted role: biosynthetic; domain order PKS_KS(Modular-KS)
- ataPKS4 (CAD62193.1; 265 aa, + strand): AtaPKS4 protein. predicted role: biosynthetic, additional; domains ketoacyl-synt
- ata18 (CAD62194.1; 486 aa, + strand): Ata18 protein. predicted role: biosynthetic, additional; domain order AMP-binding
- ata19 (CAD62195.1; 95 aa, + strand): Ata19 protein. predicted role: biosynthetic, additional; domain order PP-binding
- ata2 (CAD62196.1; 343 aa, + strand): Ata2 protein
- ard2 (CAD62197.1; 196 aa, + strand): Ard2 protein
- ata4 (CAD62198.1; 256 aa, + strand): Ata4 protein. predicted role: biosynthetic, additional; domain order PKS_KR
- ata5 (CAD62199.1; 425 aa, + strand): Ata5 protein. predicted role: biosynthetic, additional; domains MGT
- ata6 (CAD62200.1; 350 aa, + strand): Ata6 protein. predicted role: biosynthetic, additional
- ata7 (CAD62201.1; 219 aa, + strand): Ata7 protein
- ata8 (CAD62202.1; 276 aa, + strand): Ata8 protein
- ata9 (CAD62203.1; 448 aa, - strand): Ata9 protein. predicted role: transport
- ata10 (CAD62204.1; 496 aa, + strand): Ata10 protein
- ata11 (CAD62205.1; 236 aa, + strand): Ata11 protein
- CAD62206.1 (125 aa, - strand): hypothetical protein. predicted role: regulatory
- CAD62207.1 (436 aa, + strand): hypothetical protein. predicted role: transport

References: PMID 7737149, PMID 9128724, PMID 12423351